Binimetinib Drug Metabolism (SMP0130838, PW132506)

Organism: Homo sapiens
Category: Metabolite Pathway / Metabolic

Summary:
Binimetinib is a drug that is not metabolized by the human body as determined by current research and biotransformer analysis. Binimetinib passes through the liver and is then excreted from the body mainly through the kidney.

Proteins:
Solute carrier organic anion transporter family member 1B1 (SLCO1B1, Q9Y6L6)

Compounds and other labels in the diagram:
Liver

References:
PMID 29126136, PMID 10358072, PMID 10601278, PMID 10644574